befloxatone
Rattus norvegicus, Comparative Toxicogenomics Database, MeSH C090014

Befloxatone results in decreased activity of protein:
- Maoa (PMID 15178694)
